KCTD11 (potassium channel tetramerisation domain containing 11)
Signalling relations curated in SPIKE. Organism: Homo sapiens.

- Member of: CUL3-REN (complex)
- Interacts with: CUL3 [PMID 20081843]